SERPINB13
Organism: Homo sapiens
Identifier: Q9UIV8
Protein name: Serpin B13

Regulation collected from pathway and interaction resources:
RUNX1 (Runt-related transcription factor 1) represses transcription of SERPINB13 [ExTRI, Pavlidis2021; PMID 21723253]

Intercellular roles and location: ecm, intracellular, transmembrane, transmembrane predicted